Automatic matches of the figure's words to Homo sapiens gene names (unchecked): CTNNB1, IMPACT, APC, LRP5, LRP6

Caption: Pathogenesis of β-catenin accumulation in the canonical and non-canonical WNT signaling pathway, as well as alternative mechanisms of nuclear β-catenin accumulation in the nucleus with a predominant effect on GSK-3β. GSK-3, glycogen synthase kinase-3; TCF/LEF, T-cell factor/lymphoid enhancer factor; AXIN 1/2, AXIS inhibition protein; CK1, casein kinase 1; APС; PI3K, phosphatidylinositol-3-kinase; AKT, protein kinase B; mTOR, mammalian target of rapamycin; DVL, Dishevelled; LRP5/6, low-density lipoprotein receptor-related protein.
Paper: Chemoprophylaxis of precancerous lesions in patients who are at a high risk of developing colorectal cancer (Review). Nonna E. Ogurchenok, et al. Med Int (Lond). 2024 May-Jun;4(3):25. PMC11019464, F2
Pathway figure: Chemoprophylaxis of precancerous lesions in patients who are at a high risk of developing colorectal cancer (Review)
